Pyridoxal 5'-phosphate biosynthesis in Francisella philomiragia subsp. philomiragia (strain ATCC 25017 / CCUG 19701 / FSC 153 / O#319-036)

Class: Cofactor biosynthesis

Member: Pyridoxal 5'-phosphate synthase subunit PdxS, gene pdxS (Fphi_0240), UniProt B0TZ17, EC 4.3.3.6
  aldehydo-D-ribose 5-phosphate + D-glyceraldehyde 3-phosphate + L-glutamine = pyridoxal 5'-phosphate + L-glutamate + phosphate + 3 H2O + H(+) [RHEA:31507]
  Function: Catalyzes the formation of pyridoxal 5'-phosphate from ribose 5-phosphate (RBP), glyceraldehyde 3-phosphate (G3P) and ammonia. The ammonia is provided by the PdxT subunit. Can also use ribulose 5-phosphate and dihydroxyacetone phosphate as substrates, resulting from enzyme-catalyzed isomerization of RBP and G3P, respectively.
  Evidence for the pathway: by sequence model
Member: Pyridoxal 5'-phosphate synthase subunit PdxT, gene pdxT (Fphi_0239), UniProt B0TZ16, EC 4.3.3.6, 3.5.1.2
  aldehydo-D-ribose 5-phosphate + D-glyceraldehyde 3-phosphate + L-glutamine = pyridoxal 5'-phosphate + L-glutamate + phosphate + 3 H2O + H(+) [RHEA:31507]
  L-glutamine + H2O = L-glutamate + NH4(+) [RHEA:15889]
  Evidence for the pathway: by sequence model
